Curated chemical-gene interactions, Comparative Toxicogenomics Database
Organism: organism not stated

Interactions in context:
- [the compound affects the abundance of [Reactive Oxygen Species co-treated with Reactive Nitrogen Species]] which results in decreased activity of SP1 protein (PMID 20003708)

Compound: Metalloporphyrins (MeSH D008665)
